Relations of Homo sapiens EYA1 in Comparative Toxicogenomics Database, through Pathway Commons
This database curates links between chemicals and genes. Its gene-to-gene pairs are inferred by rule, often only because both genes are linked to the same chemical, so the cited papers may not show a direct effect.

EYA1 has its expression controlled by NOG [PMID 27188386].
EYA1 has its state changed by AQP7 [PMID 11972053, 32406909]; AQP9 [PMID 11972053, 19341753, 32406909]; AS3MT [PMID 28537708, 32406909]; CTSL [PMID 23968587, 32406909]; GSTO1 [PMID 16930657, 32406909]; PNP [PMID 12928150, 19248796, 32406909]; SLCO1B1 [PMID 16479312, 32406909].
EYA1 is affected by 17beta-estradiol [PMID 20823114]; 5-azacytidine [PMID 20823114]; Aflatoxin B2 alpha [PMID 30157460]; CGP 52608 [PMID 28238834]; CHIR 99021 [PMID 31711903]; Resveratrol [PMID 23557933]; abacavir [PMID 31711903]; acrolein [PMID 32699268]; aflatoxin B1 [PMID 27153756, 30157460]; all-trans-retinoic acid [PMID 21934132, 23724009, 31711903]; alpha-pinene [PMID 32699268]; arsenite(3-) [PMID 32406909]; benzo[a]pyrene [PMID 27901495]; benzo[e]pyrene [PMID 30157460]; bisphenol F [PMID 31601247]; bucladesine [PMID 20823114]; cadmium atom [PMID 35301059]; caffeine [PMID 31711903]; carbamazepine [PMID 25979313]; cocaine [PMID 15009677]; dabigatran [PMID 31711903]; diallyl disulfide [PMID 36758788]; dorsomorphin [PMID 27188386]; doxorubicin [PMID 29803840]; ethylene glycol [PMID 31711903].
EYA1 is affected by fulvestrant [PMID 31601247]; isotretinoin [PMID 31711903]; medroxyprogesterone acetate [PMID 20823114]; methapyrilene [PMID 30157460]; nickel sulfate [PMID 22714537]; nilotinib [PMID 31711903]; ozone [PMID 32699268]; paracetamol [PMID 29067470]; phenytoin [PMID 31711903]; potassium chromate [PMID 22714537]; sunitinib [PMID 31533062]; thalidomide [PMID 31711903]; trichostatin A [PMID 24935251]; valproic acid [PMID 23179753, 24383497, 24935251, 26272509, 27188386, 31711903]; volatile organic compound [PMID 32699268].
EYA1 is in a complex with G3BP1; RORA.